Platelet-neutrophil interactions, Increased leads to Thromboinflammation, Increased
Key event relationship 2458, AOP-Wiki
Upstream event: Platelet-neutrophil interactions, Increased
Downstream event: Thromboinflammation, Increased

Part of:
- Endothelial cell dysfunction leading to thromboinflammation (AOP 412)